Reaction: Pail4p hs 16 0 18 0 + ATP = Pail34p hs 16 0 18 0 + ADP
Not balanced or not checked.
Compounds:
- Pail4p hs 16 0 18 0 (MNXM147568; biggM:pail4p_hs_16_0_18_0)
- ATP (MNXM3; chebi:30616), C10H12N5O13P3, charge -4, SMILES NC1=NC=NC2=C1N=CN2[C@@H]1O[C@H](COP(=O)([O-])OP(=O)([O-])OP(=O)([O-])[O-])[C@@H](O)[C@H]1O
- Pail34p hs 16 0 18 0 (MNXM148394; biggM:pail34p_hs_16_0_18_0)
- ADP (MNXM40333; chebi:456216), C10H12N5O10P2, charge -3, SMILES NC1=NC=NC2=C1N=CN2[C@@H]1O[C@H](COP(=O)([O-])OP(=O)([O-])[O-])[C@@H](O)[C@H]1O

The same reaction in each source database:
- BiGG: ADP C10H12N5O10P2 + H+ + Pail34p hs 16 0 18 0[c] = ATP C10H12N5O13P3 + Pail4p hs 16 0 18 0[c]

Names: PI4P3K 16 0 18 0

Source identifiers: BiGG PI4P3K_16_0_18_0
MetaNetX MNXR102748
